H2AZ1 (H2A histone family, member Z)
Signalling relations curated in SPIKE. Organism: Homo sapiens.

- Member of: SRCAP-(SWR-C) (complex); H2A (family)
- Upstream: SRCAP-(SWR-C) activates (+) H2AZ1 by physical interaction [Ruhl 2006, PMID 16634648]
- Upstream: NuA4 activates (+) H2AZ1 by acetylation [Squatrito 2006, PMID 16904321]
- Upstream: RNF2 inhibits (-) H2AZ1 by ubiquitination [Sarcinella 2007, PMID 17636032]
- Interacts with: MAGEC1 (Y2H) [PMID 17137291, 17145710]; INCENP (IP) [PMID 12660166]; CAMSAP2 (IP) [PMID 16713569]